Regulon: PadR regulon
Organism: Pediococcus pentosaceus ATCC 25745
Source: RegPrecise 3
Regulator type: Transcription factor
Regulation mode: repressor
Size: 2 genes in 1 operons
Method: comparative genomics reconstruction; positions are relative to the first gene's start codon
Biological process: Phenolic acid stress response
Effector: p-Coumaric acid; Ferulic acid
Regulator family: PadR
Regulator locus tag: PEPE_0492
Regulog: PadR - Lactobacillaceae

Regulated operons:
Operon padC-padR
  Site: AAACTTTTAAAACTTTAGATGACT at 7 (score 6.4)
  padC (PEPE_0491): Phenolic acid decarboxylase (EC 4.1.1.-)
  padR (PEPE_0492): Phenolic acid stress response transcriptional regulator PadR, PadR family
